# 3-phosphoshikimate-1-carboxyvinyltransferase (3-phosphoshikimate 1-carboxyvinyltransferase, aroA, UniProt P0A6D3)

Organism: Escherichia coli K-12
EC: 2.5.1.19

## Function
Involved in transferase activity, transferring alkyl or aryl (other than methyl) groups. Phosphoenolpyruvate + 3-phosphoshikimate = phosphate + 5-O-(1-carboxyvinyl)-3-phosphoshikimate.

## Reactions catalysed
shikimate 3-phosphate + Phosphoenolpyruvic acid => Phosphate + 5-enolpyruvyl-shikimate 3-phosphate